Candidate Homo sapiens genes, from OCR of the figure and alias matching: SKP1, USP48, CUL1, USP15, SOCS1, RBX1, CUL2

Caption: The COP9 signalosome (CSN) partners with ubiquitin-specific protease 15 (USP15) and 48 (USP48) in the NF-κB signaling pathway. (1) Upon stimulation, the activated IκB kinase (IKK) complex phosphorylates IκBα, which is subsequently recognized by β-TrCP, the substrate receptor of the CRL1. (2) The CRL1β-TrCP ubiquitylates (K48) IκBα, which becomes consequently degraded by the 26S proteasome. (3) Due to the degradation of IκBα, NF-κB is released and translocated to the nucleus to activate NF-κB target genes including IκBα. (4) De novo synthesized IκBα can be phosphorylated again, (5) but the CSN regulates the activity of CRL1β-TrCP by deneddylation and (6) CSN-associated USP15, which promotes stabilization and re-accumulation of IκBα, thereby (7) terminating NF-κB activation. In a late response at the chromatin, (8) the CRL2SOCS1/ECSSOCS1 targets the nuclear RelA for degradation. However, NF-κB-dependent transcription activity could be sustained by the CSN-associated USP48 activity. (9) Herein, USP48 deubiquitylates RelA, which stabilizes RelA at the chromatin.
Paper: The COP9 Signalosome: A Multi-DUB Complex. Wolfgang Dubiel, et al. Biomolecules. 2020 Jul;10(7):1082. PMC7407660, F2
Pathway figure: COP9 signalosome (CSN) partners with ubiquitin-specific protease 15 (USP15) and 48 (USP48) in the NFKB signaling pathway
